Caption: Diagram of the hypothesized auditory CS pathway for delay eyeblink conditioning in adult rats. Auditory CS information initially projects to the cochlear nucleus (CN). The CN, superior olive (SO), nucleus of the lateral leminiscus (LL), and inferior colliculus (IC) then send converging inputs to the medial auditory thalamic nuclei (MATN). Auditory information is then conveyed through a direct projection to the basal pontine nuclei (PN). The PN sends mossy fiber projections into the cerebellar cortex (CTX) and interpositus nucleus (IPN). Finally, the IPN sends output for conditioned response (CR) expression.
Paper: Ontogenetic change in the auditory conditioned stimulus pathway for eyeblink conditioning. John H. Freeman, et al. Learn Mem. 2008 Nov;15(11):823-828. PMC2632811, F1
Pathway figure: Diagram of the hypothesized auditory CS pathway for delay eyeblink conditioning in adult rats
